ABA-dependent signaling pathway in response to temperature stress
Abiotic Stress Signaling in Wheat – An Inclusive Overview of Hormonal Interactions During Abiotic Stress Responses in Wheat. Kumar Abhinandan, et al. Front Plant Sci. 2018;9:734. PMC6004395, F3

ABA-dependent signaling pathway in response to temperature stress. Under heat stress, ABA-dependent signaling is mediated by NAC, AP2/ERF, and WRKY TFs. Under cold stress, ABA can promote expression of CBF4 which can mediate transcription of downstream stress responsive genes. ABA interaction with receptor components can activate phosphorylation of ABREs which can mediate downstream gene expression. In response to osmotic stress, ABA can induce transcription of numerous TF families, which induce expression of stress responsive genes. Osmotic stress can also induce activation of ABREs which can mediate expression of downstream stress responsive genes.

Text mining of the figure suggests these Homo sapiens genes: SNRK, MYC, MYB, ERF
